Mirt2 (MGI:MGI:3642813)
Organism: Mus musculus
Type: Gene Ontology causal activity model

Annotated activities:
- Mirt2 acts causally upstream of or within response to wounding [expression pattern: PMID 24917243]